Reaction: Receptor + PACAP27 <-> Receptor-PACAP27 complex (SABIO-RK)

Gallus gallus: enzyme, ADCYAP1 (P18509). Source: PAC1 receptors in chick cerebral cortex: characterization by binding of pituitary adenylate cyclase-activating polypeptide, [125I]-PACAP27 (PMID 12566176).
  Receptor + PACAP27 => Receptor-PACAP27 complex; tissue cerebral cortex
  PACAP27 + Receptor => Receptor-PACAP27 complex; tissue cerebral cortex; inhibited by PACAP38; rate law Competitive inhibition; pH 7.4, 4 °C; Hill coefficient(PACAP38) 0.65 ± 0.08, IC50(PACAP38) 1e-08 ± 3.65e-09 M, concentration(PACAP27) 1e-10 M, concentration(PACAP38) 1e-13 to 1e-06 M, IC50(PACAP38) 1e-10 ± 3e-11 M
  Receptor + PACAP27 => Receptor-PACAP27 complex; tissue cerebral cortex; rate law Competitive inhibition; pH 7.4, 4 °C; IC50(PACAP27) 4.3e-10 ± 1.1e-10 M, IC50(PACAP27) 3.51e-08 ± 1.061e-08 M, concentration(PACAP27) 1e-12 to 1e-06 M, Hill coefficient(PACAP27) 0.63 ± 0.04, concentration(PACAP27) 1e-10 M
  Receptor + PACAP27 => Receptor-PACAP27 complex; tissue cerebral cortex; inhibited by PACAP6-38; rate law Competitive inhibition; pH 7.4, 4 °C; concentration(PACAP27) 1e-10 M, IC50(PACAP6-38) 2.91e-07 ± 4.4e-08 M, IC50(PACAP6-38) 7.94e-09 ± 2.85e-09 M, concentration(PACAP6-38) 1e-12 to 1e-06 M, Hill coefficient(PACAP6-38) 0.77 ± 0.03
  PACAP27 + Receptor => Receptor-PACAP27 complex; tissue cerebral cortex; inhibited by PACAP6-27; rate law Competitive inhibition; pH 7.4, 4 °C; concentration(PACAP27) 1e-10 M, concentration(PACAP6-27) 1e-12 to 1e-06 M, IC50(PACAP6-27) 3.7e-09 ± 1.39e-09 M, IC50(PACAP6-27) 5.48e-08 ± 1.421e-08 M, Hill coefficient(PACAP6-27) 0.84 ± 0.04